Pathway: methylglyoxal degradation
Organism: Erwinia tasmaniensis (strain DSM 17950 / CFBP 7177 / CIP 109463 / NCPPB 4357 / Et1/99)

Class: Secondary metabolite metabolism

Sub-pathway: (R)-lactate from methylglyoxal
Step 2 of 2: Hydroxyacylglutathione hydrolase, gene gloB (ETA_26370), UniProt B2VHJ7, EC 3.1.2.6
  an S-(2-hydroxyacyl)glutathione + H2O = a 2-hydroxy carboxylate + glutathione + H(+) [RHEA:21864]
  Cofactors: Zn(2+)
  Function: Thiolesterase that catalyzes the hydrolysis of S-D-lactoyl-glutathione to form glutathione and D-lactic acid.
  Evidence for the pathway: by sequence model
